MNXR184396: hex-5-enoyl-[acyl-carrier protein] acetylenase

Reaction: O-[S-5-hexenoylpantetheine-4'-phosphoryl]serine residue (MNXM147001) + 2 H(+) (MNXM1) + 2 Reduced-ferredoxins (MNXM681091) + O2 (MNXM735438) = O-[S-5-hexynoylpantetheine-4'-phosphoryl]serine residue (MNXM147237) + 2 Oxidized-ferredoxins (MNXM588581) + 2 H2O (WATER)
Mass and charge balanced.
Compounds:
- O-[S-5-hexenoylpantetheine-4'-phosphoryl]serine residue (MNXM147001; chebi:86298), C20H33N3O9PS*2, charge -1, SMILES [*]N[C@@H](COP(=O)([O-])OCC(C)(C)[C@@H](O)C(=O)NCCC(=O)NCCSC(=O)CCCC=C)C([*])=O
- H(+) (MNXM1; mnx:PROTON), H, charge 1, SMILES [H+]
- Reduced-ferredoxins (MNXM681091; seedM:cpd28082), Fe2S2*8, charge 5, SMILES [*][*][Fe+2]1([*][*])S[Fe+3]([*][*])([*][*])S1
- O2 (MNXM735438; chebi:15379), O2, charge 0, SMILES O=O
- O-[S-5-hexynoylpantetheine-4'-phosphoryl]serine residue (MNXM147237; chebi:86299), C20H31N3O9PS*2, charge -1, SMILES [*]N[C@@H](COP(=O)([O-])OCC(C)(C)[C@@H](O)C(=O)NCCC(=O)NCCSC(=O)CCCC#C)C([*])=O
- Oxidized-ferredoxins (MNXM588581; seedM:cpd27757), Fe2S2*8, charge 6, SMILES [*][*][Fe+3]1([*][*])S[Fe+3]([*][*])([*][*])S1
- H2O (WATER; mnx:WATER), H2O, charge 0, SMILES [H]O[H]
EC numbers: 1.14.19.40 (hex-5-enoyl-[acyl-carrier protein] acetylenase)

The same reaction in each source database:
- ModelSEED rxn42063: O2 + 2 H+ + 2 Reduced-ferredoxins + 5-hexenoyl-ACPs = 2 H2O + 2 Oxidized-ferredoxins + 5-hexynoyl-ACPs
